SEED subsystem: Choline Transport

Functional roles, each with the reactions it catalyses.

Choline-sulfatase (EC 3.1.6.6)
  H2O + Choline sulfate <=> Sulfate + H+ + Choline (rxn00756)

Class: Membrane Transport